Reaction: Dansyl-Pro-Ala + L-arginine = Dansyl-Pro-Ala-Arg + H2O
Not balanced or not checked.
Compounds:
- Dansyl-Pro-Ala (MNXM167604; sabiorkM:27652)
- L-arginine (MNXM739527; chebi:32682), C6H15N4O2, charge 1, SMILES NC(=[NH2+])NCCC[C@H]([NH3+])C(=O)[O-]
- Dansyl-Pro-Ala-Arg (MNXM167605; sabiorkM:27653)
- H2O (WATER; mnx:WATER), H2O, charge 0, SMILES [H]O[H]

The same reaction in each source database:
- SABIO-RK: H2O + Dansyl-Pro-Ala-Arg = L-Arginine + Dansyl-Pro-Ala

Names: metallocarboxypeptidase D
EC numbers: 3.4.17.22 (metallocarboxypeptidase D)
Source identifiers: SABIO-RK 12379
MetaNetX MNXR131272
